Pathway figure: Pituitary Transcriptional Response Related to Feed Conversion in Pigs
Paper: The Pituitary Transcriptional Response Related to Feed Conversion in Pigs. Katarzyna Piórkowska, et al. Genes (Basel). 2019 Sep;10(9):712. PMC6771146
Automatic matches of the figure's words to Homo sapiens gene names (unchecked): EP300, EP400, CREBBP, KMT2D, SCN8A, HCFC1, KMT2C, NCOA6, MED12, MED13L, SMARCA4, SMARCA2, SRRM2, SETD1B, SETD1A

Caption: Co-expression analysis of the DEGs in Złotnicka White pigs. The gene network after Cytoscape, featuring a CytoHubba plugin analysis with the top five nodes ranked by the MCC test for high (A) and low (C) feed conversion pigs. The gene co-expression network predicted by STRING with the indicated metabolic pathway involvement in high (B) and low (D) feed conversion pigs. Legend: , , high feed conversion Złotnicka White pigs: ECM receptor interaction (ssc04512), the thyroid hormone signaling pathway (ssc04919), thermogenesis (ssc04714), endocrine resistance (ssc01522), the AMPK signaling pathway (ssc04152), the Wnt signaling pathway (ssc04310), the Insulin signaling pathway (ssc04910), the Notch signaling pathway (ssc04330); low feed conversion Złotnicka White pigs: non-alcoholic fatty liver disease (NAFLD) (ssc04932), ribosome (ssc03010), GO:0006412 translation, and GO:0010817 regulation of hormone levels.
